Sulfur metabolism (pathway)

ModelSEED model template for fungi. Each reaction is followed by the functional roles that bring it into a model.

H2O + 3-phosphoadenylylsulfate <=> Phosphate + APS (rxn00360; conditional)
ADP + Sulfate + H+ <=> Phosphate + APS (rxn00380; conditional)
H2O + O2 + S <=> H+ + Sulfite (rxn00565; conditional)
  requires: sulfur dioxygenase (EC 1.13.11.18)
H2O + Sulfite + 2 Cytochrome c3+ <=> Sulfate + H+ + 2 Cytochrome c2+ (rxn00378; conditional)
H2O + Homocysteine <=> NH3 + H+ + 2-Oxobutyrate + H2S (rxn00949; conditional)
H2O + O2 + MTTL <=> H2O2 + Formaldehyde + H+ + H2S (rxn01350; conditional)
H2O + Trithionate <=> Sulfate + H+ + H2S2O3 (rxn01415; conditional)
  requires: trithionate hydrolase (EC 3.12.1.1)
HCN + H2S2O3 <=> H+ + Sulfite + Thiocyanate (rxn01416; conditional)
  requires: Thiosulfate sulfurtransferase GlpE (EC 2.8.1.1)
H2O + O2 + Sulfite <=> H2O2 + Sulfate + H+ (rxn00383; conditional)
DMSP <=> H+ + Acrylate + Methyl sulfide (rxn01876; conditional)
  requires: dimethylpropiothetin dethiomethylase (EC 4.4.1.3)
4 H2O + O2 + 4 S <=> 4 H+ + 2 Sulfite + 2 H2S (rxn05093; conditional)
  requires: sulfur oxygenase/reductase (EC 1.13.11.55)
3 H2O + 3 NADP + H2S <=> 3 NADPH + 3 H+ + Sulfite (rxn00623; conditional)
  requires: Sulfite reductase [NADPH] flavoprotein alpha-component (EC 1.8.1.2) AND Sulfite reductase [NADPH] hemoprotein beta-component (EC 1.8.1.2)
3-phosphoadenylylsulfate + trdrd => Adenosine 3-5-bisphosphate + H+ + Sulfite + trdox (rxn05239; conditional)
  requires: Adenylyl-sulfate reductase [thioredoxin] (EC 1.8.4.10) AND Phosphoadenylyl-sulfate reductase [thioredoxin] (EC 1.8.4.8)
AMP + H+ + Sulfite + Oxidized glutathione <=> 2 GSH + APS (rxn03983; conditional)
H2O + APS <=> AMP + Sulfate + 2 H+ (rxn00381; conditional)
O2 + FMNH2 + Alkanesulfonate <=> H2O + FMN + Sulfite + RCHO (rxn07204; conditional)
O2 + FMNH2 + methanesulfonate => H2O + FMN + Formaldehyde + Sulfite (rxn08468; conditional)
  requires: Alkanesulfonate monooxygenase (EC 1.14.14.5)
2 H2S2O3 + Decylubiquinone <=> Tetrathionate + Decylubiquinol (rxn04961; conditional)
H2S2O3 + DTE <=> H+ + Sulfite + H2S + Oxidized dithioerythritol (rxn11645; conditional)
  requires: thiosulfate---dithiol sulfurtransferase (EC 2.8.1.5)
APS + FADH2 => FAD + AMP + H+ + Sulfite (rxn11934; conditional)
  requires: (Adenylylsulfate reductase alpha-subunit (EC 1.8.99.2) AND Adenylylsulfate reductase beta-subunit (EC 1.8.99.2)) OR adenylyl-sulfate reductase (EC 1.8.99.2)